ANK2 mutation
KEGG variant 287v1, Homo sapiens
Type: Loss of function
Gene: ANK2  ankyrin-2 isoform 1

Variations:
* mutations; OmimVar: 106410

Networks:
* IgSF CAM signaling (nt06546)

Diseases:
* Long QT syndrome (H00720)

References:
* Mohler PJ et al. Defining the cellular phenotype of "ankyrin-B syndrome" variants: human ANK2 variants associated with clinical phenotypes display a spectrum of activities in  cardiomyocytes. Circulation 115:432-41 (2007) doi:10.1161/CIRCULATIONAHA.106.656512
